MNXR150688: (6E)-8-hydroxygeraniol:NADP+ oxidoreductase

Reaction: (6E)-8-hydroxygeraniol (MNXM1107746) + NADP(+) (MNXM5) = H(+) (MNXM1) + (6E)-8-hydroxygeranial (MNXM733498) + NADPH (MNXM738702)
Mass and charge balanced.
EC numbers: 1.1.1.-; 1.1.1.324 (8-hydroxygeraniol dehydrogenase)

The same reaction in each source database:
- KEGG R09926 ((6E)-8-hydroxygeraniol:NADP+ oxidoreductase): (6E)-8-Hydroxygeraniol + NADP+ <=> (6E)-8-Hydroxygeranial + NADPH + H+
- MetaCyc RXN-9367: (6E)-8-hydroxygeraniol + NADP+ => (6E)-8-hydroxygeranial + NADPH + H+
- Rhea 32607: (6E)-8-hydroxygeraniol + NADP(+) = (6E)-8-hydroxygeranial + NADPH + H(+)
- SABIO-RK 12976: H+ + NADPH + 10-Hydroxygeranial = NADP+ + 10-Hydroxygeraniol
- ModelSEED rxn16766 ((6E)-8-hydroxygeraniol:NADP+ oxidoreductase; R09926): NADP + 8-Hydroxygeraniol = NADPH + H+ + (6E)-8-Hydroxygeranial
